2-methoxy-6-(all-trans-heptaprenyl)phenol (Homo sapiens): relations recorded in HumanCyc
The pairs below are inferred automatically from reactions and complexes. Any citations are for those, not for the pair itself.

2-methoxy-6-(all-trans-heptaprenyl)phenol is produced from 3-(all-trans-heptaprenyl)benzene-1,2-diol; S-adenosyl-L-methionine zwitterion.